sulfur disproportionation I (anaerobic)

Source: MetaCyc pathway diagram

Processes:
1. 3 S0 + 3 H2O => sulfite + 2 H+ + 2 hydrogen sulfide

Identifier: P203-PWY
